Ortholog: receptor-type tyrosine-protein phosphatase gamma
KEGG ortholog K16667
Symbol: PTPRG
EC: 3.1.3.48

Functional classification:
KEGG Orthology (KO) > Brite Hierarchies > Protein families: metabolism > Protein phosphatases and associated proteins
Enzymes > 3. Hydrolases > 3.1  Acting on ester bonds > 3.1.3  Phosphoric-monoester hydrolases > 3.1.3.48  protein-tyrosine-phosphatase
Protein phosphatases and associated proteins > Protein tyrosine phosphatases (PTPs) > Class I PTPs (Classical) > Receptor PTPs

Genes in model organisms:
Homo sapiens (human): PTPRG
Mus musculus (house mouse): Ptprg
Drosophila melanogaster (fruit fly): Ptp99A
Rattus norvegicus (rat): Ptprg
Danio rerio (zebrafish): ptprga, ca16b

Cross-references:
GO: 0005001

References:
Barnea G et al. Identification of a carbonic anhydrase-like domain in the extracellular region of RPTP gamma defines a new subfamily of receptor tyrosine phosphatases. Mol Cell Biol 13:1497-506 (1993) PMID:8382771
Barr AJ et al. Large-scale structural analysis of the classical human protein tyrosine phosphatome. Cell 136:352-63 (2009) doi:10.1016/j.cell.2008.11.038
